K075 compound
Mus musculus, Comparative Toxicogenomics Database, MeSH C518856

Interactions in context:
- K075 compound inhibits the reaction [malaoxon results in decreased activity of ACHE protein] (PMID 20406208)
- K075 compound inhibits the reaction [tabun results in decreased activity of ACHE protein] (PMID 29772260)
- K075 compound inhibits the reaction [tabun results in decreased activity of BCHE protein] (PMID 29772260)
